Pathway figure: Molecular mechanism of nanoparticle-induced pyroptosis of breast cancer cells
Paper: Nanoparticle-Induced Breast Cancer Cell Death: The Associated Mechanisms of Seven Major Cell Death Pathways in Preclinical Models and a Cross-Validation Model. Shirui Wang, et al. Cells. 2026 Apr;15(7). PMC13072101, F2
Candidate Homo sapiens genes, from OCR of the figure and alias matching: NLRP3, AIM2, GSDMD, GSDME

Caption: The molecular mechanism of nanoparticle-induced pyroptosis of breast cancer cells. Nanoparticles enter breast cancer cells through endocytosis or membrane damage, triggering ROS bursts, lysosomal damage or directly providing signals such as lipopolysaccharide (LPS), which then activate the classical LRR- and pyrin domain-containing protein 3 (NLRP3)-Caspase-1 pathway or the non-classical Caspase-4/5/11 pathway. These activated Caspases cleave the key executor of pyroptosis, gasdermin D (GSDMD), and its N-terminal fragment forms pores on the cell membrane, leading to the release of cell contents and inflammatory factors interleukin-1 Beta (IL-1β) and interleukin-18 (IL-18), thereby activating the immune response and forming an antitumor positive feedback loop. The downward-pointing orange arrow indicates the reduction in ATP production. Thin red arrows highlight the key underlying mechanisms and critical regulatory steps. Black arrows indicate biological processes
